Reaction: O2 + 2-Oxoglutarate + (Pro-Ala-Pro-Lys)10 <-> CO2 + Succinate + 4-Hydroxyprolyl-peptide (SABIO-RK)

Arabidopsis thaliana: procollagen-proline dioxygenase (EC 1.14.11.2), P4H1 (Q9ZW86). Source: Cloning and characterization of a low molecular weight prolyl 4-hydroxylase from Arabidopsis thaliana. Effective hydroxylation of proline-rich, collagen-like, and hypoxia-inducible transcription factor alpha-like peptides (PMID 11976332).
  (Pro-Ala-Pro-Lys)10 + O2 + 2-Oxoglutarate => Succinate + 4-Hydroxyprolyl-peptide + CO2; cofactor Fe2+, L-Ascorbate; recombinant; pH 7.8, 30 °C; concentration(Fe2+) 5e-05 M, concentration(2-Oxoglutarate) 0.0001 M, Km((Pro-Ala-Pro-Lys)10) 2e-06 M, concentration(L-Ascorbate) 0.001 M